EC 1.2.1.4: aldehyde dehydrogenase (NADP(+))

Reaction catalysed:
- an aldehyde + NADP(+) + H2O = a carboxylate + NADPH + 2 H(+)
Class: Oxidoreductases (EC 1.-.-.-) > Acting on the aldehyde or oxo group of donors (EC 1.2.-.-) > With NAD(+) or NADP(+) as acceptor (EC 1.2.1.-)
Rhea reactions: an aldehyde + NADP(+) + H2O = a carboxylate + NADPH + 2 H(+) (RHEA:11888); acetaldehyde + NADP(+) + H2O = acetate + NADPH + 2 H(+) (RHEA:25298)
Pathways recorded on its proteins:
- Alcohol metabolism; ethanol degradation; acetate from ethanol (2)
- Carbohydrate metabolism; D-xylose degradation (1)

Swiss-Prot proteins (5 in 4 organisms):
- Escherichia coli (strain K12): aldB (P37685)
- Paenarthrobacter nicotinovorans (Arthrobacter nicotinovorans): aldh (Q8GAK7)
- Saccharomyces cerevisiae (strain ATCC 204508 / S288c) (Baker's yeast): ALD5 (P40047), ALD6 (P54115)
- Vibrio harveyi (Beneckea harveyi): aldH (Q56694)
